Regulon: MetR regulon
Organism: Burkholderia mallei ATCC 23344
Source: RegPrecise 3
Regulator type: Transcription factor
Regulation mode: repressor (activator)
Size: 2 genes in 2 operons
Method: comparative genomics reconstruction; positions are relative to the first gene's start codon
Biological process: Methionine biosynthesis
Effector: Homocysteine
Regulator family: LysR
Regulator locus tag: BMA0468
Regulog: MetR - Burkholderia

Regulated operons:
- metR. Site: ATGAATTTTTTTCAA at -41 (score 4.9). Genes: metR (BMA0468): Homocysteine-responsive transcriptional regulator of methionine metabolism, LysR family.
- metE. Site: TTGAAAAAAATTCAT at -90 (score 4.9). Genes: metE (BMA0467): 5-methyltetrahydropteroyltriglutamate--homocysteine methyltransferase (EC 2.1.1.14).
